Candidate Homo sapiens genes, from OCR of the figure and alias matching: FADD, TRADD, TRAF2, BID, BAX, XIAP

Caption: Extrinsic and intrinsic apoptosis pathway. Created with BioRender.com. (https://app.biorender.com (accessed on 28 August 2024)
Paper: Hydroxytyrosol: A Promising Therapeutic Agent for Mitigating Inflammation and Apoptosis. Wafa Ali Batarfi, et al. Pharmaceutics. 2024 Dec;16(12). PMC11728517, F4
Pathway figure: Extrinsic and intrinsic apoptosis pathway
